MNXR104734: TAURt4 LPAREN 2 RPAREN r

Reaction: 2 Na(+) (MNXM27) [side 1] + taurine (MNXM282) [side 1] = 2 Na(+) (MNXM27) [side 2] + taurine (MNXM282) [side 2]
Mass and charge balanced. Transport between compartments.

The same reaction in each source database:
- BiGG TAURt4_2_r (TAURt4 LPAREN 2 RPAREN r): 2 Sodium [cytosol] + Taurine C2H7NO3S [cytosol] = 2 Sodium [extracellular] + Taurine C2H7NO3S [extracellular]
- VMH TAURt4_2_r: 2 Sodium [extracellular] + Taurine [extracellular] => 2 Sodium [cytosol] + Taurine [cytosol]
